Pathway figure: A: Illustration of the mode by which Ad-FDAP12 and Ad-TREM-1 Ig vectors modulate the DAP12-mediated signaling pathway in myeloid lineage cells or monocytes/neutrophils
Paper: Modulation of Hepatic Granulomatous Responses by Transgene Expression of DAP12 or TREM-1-Ig Molecules. Hitoshi Nochi, et al. Am J Pathol. 2003 Apr;162(4):1191-1201. PMC1851225, F1

Caption: A: Illustration of the mode by which Ad-FDAP12 and Ad-TREM-1 Ig vectors modulate the DAP12-mediated signaling pathway in myeloid lineage cells or monocytes/neutrophils. The membrane-anchored protein FDAP12 derived from Ad-FDAP12 is flagged in the diagram with circular shapes that distinguish from the endogenous DAP12 molecule. The signal through DAP12-associating molecules (TREM family, SIRPβ1, MDL-1) is transmitted to both FDAP12 and endogenous DAP12. TREM-1 Ig, the adenoviral-derived extracellular domain of TREM-1 that was linked to the human Ig Fc portion (dotted in the diagram), serves as an inhibitor of DAP12 signaling pathway by competing with an as yet unidentified ligand for binding to the TREM-1 molecule. B: Construction of adenovirus vectors. The elements inserted into the adenoviral genome are illustrated in two bars (top) for Ad-FDAP12 and Ad-TREM-1 Ig vectors, respectively. The pAxCAwt cosmid vector containing the above insert was co-transfected into 293 cells with restriction enzyme-digested DNA-TPC (Ad genome tagged with 55-kd terminal protein) to generate recombinant adenoviruses. EC, Extracellular domain; CAG promoter, cytomegalovirus enhancer and chicken β-actin promoter; G poly A, rabbit β-globin poly A signal; FLAG, 24 nucleotides coding for eight defined amino acids (DYKDDDDK) serving as a tag; ApR, ampicillin-resistance gene; cos, cos site of λ phage; ori, replication origin.
